hsa-miR-514a-3p
Homo sapiens, miRTarBase

Content: experimentally tested microRNA to target interactions; genes are those of the organism named

Weak evidence from HITS-CLIP, PMID 19536157 (1):
TLL2

Weak evidence from HITS-CLIP, PMID 23313552 (3):
C5orf15, CAMK2N1, CRTC3

Weak evidence from HITS-CLIP, PMID 23824327 (14):
- LAMTOR3 (late endosomal/lysosomal adaptor, MAPK and MTOR activator 3)
- WDR26 (WD repeat domain 26)
- ABCC9 (ATP binding cassette subfamily C member 9)
- PDPN (podoplanin)
- ZNF582 (zinc finger protein 582)
- NOM1 (nucleolar protein with MIF4G domain 1)
- PDGFA (platelet derived growth factor subunit A)
- SIGLEC9 (sialic acid binding Ig like lectin 9)
- YY2 (YY2 transcription factor)
- ATXN3L (ataxin 3 like)
- MVK (mevalonate kinase)
- ZNF699 (zinc finger protein 699)
- ZFP82 (ZFP82 zinc finger protein)
- LEAP2 (liver enriched antimicrobial peptide 2)

Weak evidence from HITS-CLIP, PMID 27418678 (6):
- LACTB (lactamase beta)
- LPIN1 (lipin 1)
- MDM4 (MDM4 regulator of p53)
- NFATC2 (nuclear factor of activated T cells 2)
- TMEM151A (transmembrane protein 151A)
- ZFP14 (ZFP14 zinc finger protein)

Weak evidence from HITS-CLIP, PMID 28735896 (1):
COPS7B

Weak evidence from PAR-CLIP, PMID 20371350 (6):
CORO1C KLHL15 KCNB1 RNF152 TXNIP SIX1

Weak evidence from PAR-CLIP, PMID 21572407 (9):
CBX5, CEP55, FEM1B, MRPL58, MYLIP, NUFIP2, ROBO2, SRP9, TP53RK

Weak evidence from PAR-CLIP, PMID 22012620 (11):
- HAS3 (hyaluronan synthase 3)
- NR2E1 (nuclear receptor subfamily 2 group E member 1)
- HEPHL1 (hephaestin like 1)
- PTGER3 (prostaglandin E receptor 3)
- IGBP1 (immunoglobulin binding protein 1)
- ZNF257 (zinc finger protein 257)
- AGPAT5 (1-acylglycerol-3-phosphate O-acyltransferase 5)
- TMEM41B (transmembrane protein 41B)
- LRP6 (LDL receptor related protein 6)
- QSER1 (glutamine and serine rich 1)
- NDFIP2 (Nedd4 family interacting protein 2)

Weak evidence from PAR-CLIP, PMID 22100165 (5):
ZNF772, NPHP3, VNN3P, LMBRD2, ABHD2

Weak evidence from PAR-CLIP, PMID 22291592 (3):
- PTCHD4 (patched domain containing 4)
- SCO1 (synthesis of cytochrome C oxidase 1)
- SEC63 (SEC63 protein translocation regulator)

Weak evidence from PAR-CLIP, PMID 23446348 (1):
- HAUS3 (HAUS augmin like complex subunit 3)

Weak evidence from PAR-CLIP, PMID 23592263 (1):
ASH1L

Weak evidence from PAR-CLIP, PMID 26701625 (2):
RBCK1 ATXN7L3

Weak evidence from PAR-CLIP, PMID 27292025 (2):
ANKMY1 GCFC2
